SPAST (Homo sapiens): relations recorded in PhosphoSitePlus

SPAST has its phosphorylation controlled by HIPK2 [PMID 18669648, 19690332, 20068231, 21712546, 21983960, 22617229 and 12 more].